MNXR159077: Beta-ketoacyl CoA thiolase (8:1 3-oxo-(7Z))

Reaction: 3-oxo-(7Z)-octenoyl-CoA (MNXM1091895) + CoA (MNXM727276) = (5Z)-hexenoyl-CoA (MNXM1093211) + acetyl-CoA (MNXM1104266)
Not balanced or not checked.
Compounds:
- 3-oxo-(7Z)-octenoyl-CoA (MNXM1091895; biggM:3ooc7coa)
- CoA (MNXM727276; chebi:57287), C21H32N7O16P3S, charge -4, SMILES CC(C)(COP(=O)([O-])OP(=O)([O-])OC[C@H]1O[C@@H](N2C=NC3=C2N=CN=C3N)[C@H](O)[C@@H]1OP(=O)([O-])[O-])[C@@H](O)C(=O)NCCC(=O)NCCS
- (5Z)-hexenoyl-CoA (MNXM1093211; biggM:hx5coa)
- acetyl-CoA (MNXM1104266; chebi:57288), C23H34N7O17P3S, charge -4, SMILES CC(=O)SCCNC(=O)CCNC(=O)[C@H](O)C(C)(C)COP(=O)([O-])OP(=O)([O-])OC[C@H]1O[C@@H](N2C=NC3=C2N=CN=C3N)[C@H](O)[C@@H]1OP(=O)([O-])[O-]

The same reaction in each source database:
- BiGG KAT81_3OXO7Z_m (Beta-ketoacyl CoA thiolase (8:1 3-oxo-(7Z))): Acetyl-CoA + (5Z)-hexenoyl-CoA = Coenzyme A + 3-oxo-(7Z)-octenoyl-CoA
